EC 2.4.1.19: cyclomaltodextrin glucanotransferase (BRENDA) (part 1 of 18)
Reaction: Cyclizes part of a (1->4)-alpha-D-glucan chain by formation of a (1->4)-alpha-D-glucosidic bond
Synonyms: 1,4-alpha-D-glucopyranosyl transferase, Akrilex C cyclodextrin glycosyltransferase, alpha-1,4-glucan 4-glycosyltransferase, cyclizing, alpha-CGTase, alpha-cyclodextrin glucanotransferase, alpha-cyclodextrin glycosyltransferase, Bacillus macerans amylase, beta-CGTase, beta-cyclodextrin glucanotransferase, beta-cyclodextrin glycosyltransferase, BMA, C-CGTase, CD glucanotransferase, CGT, CGT13, CGTase, CGTse ET1, CGT_TK, cyclodextrin beta-glucanotransferase, cyclodextrin glucanotransferase, cyclodextrin glucosyltransferase, cyclodextrin glycosyltransferase, cyclodextrin-glycosyltransferase, cyclomaltodextrin glucanyltransferase, cyclomaltodextrin glucotransferase, cyclomaltodextrin glycosyltransferase, gamma-cyclodextrin glycosyltransferase, konchizaimu, M-CGTase, More, neutral-cyclodextrin glycosyltransferase, PFCGT, Toruzyme
BRENDA pathways: starch degradation
KEGG pathways: Starch and sucrose metabolism
MetaCyc pathways: starch degradation III; starch degradation IV

Protein:
- Bacillus subtilis, Bacillus sp. (in: Bacteria), Geobacillus stearothermophilus, Paenibacillus macerans, Priestia megaterium, Klebsiella pneumoniae, Klebsiella oxytoca, Bacillus ohbensis, Weizmannia coagulans, Alkalihalobacillus alcalophilus, Micrococcus sp., Bacillus licheniformis, Thermoanaerobacter sp., Lederbergia lentus, Niallia circulans, Micrococcus luteus, Cytobacillus firmus, Niallia circulans 251, Salimicrobium halophilum, Thermoanaerobacterium thermosulfurigenes, Anaerobranca gottschalkii, Salipaludibacillus agaradhaerens, Salipaludibacillus agaradhaerens LS-3C, Paenibacillus campinasensis, Paenibacillus campinasensis H69-3, Cytobacillus firmus 290-3, Streptococcus pyogenes, Bacillus sp. (in: Bacteria) TS1-1, Niallia circulans DF 9R, Paenibacillus sp., Paenibacillus sp. A11, Escherichia coli, Evansella clarkii, Evansella clarkii 7364, Thermoanaerobacterium thermosulfurigenes EM1, Bacillus sp. (in: Bacteria) BL-12, Saccharomyces cerevisiae, Klebsiella pneumoniae M5a1, Thermococcus sp., Thermococcus sp. B1001, Paenibacillus macerans JFB05-01, Alkalihalobacillus clausii, Alkalihalobacillus clausii E16, Bacillus sp. (in: Bacteria) B1018, Bacillus sp. (in: Bacteria) BL-31, Bacillus sp. (in: Bacteria) G1, Bacillus sp. (in: Bacteria) KC201, Brevibacillus brevis, Brevibacillus brevis CD162, Evansella clarkii 7384, Geobacillus stearothermophilus ET1, Paenibacillus graminis, Paenibacillus graminis NC22.13, Paenibacillus illinoisensis, Paenibacillus illinoisensis ST-12 K, Paenibacillus pabuli, Paenibacillus pabuli US132, Alkalihalobacillus pseudalcaliphilus, Cytobacillus firmus 5119, Alkalihalobacillus pseudalcaliphilus 8SB, Paenibacillus macerans JBF05-01, Salipaludibacillus agaradhaerens WN-I, Alkalihalobacillus pseudalcaliphilus 20RF, Alkalihalobacillus lehensis, Alkalihalobacillus lehensis MLB2, Bacillus sp. (in: Bacteria) A2-5a, uncultured Carboxydocella sp., uncultured Carboxydocella sp. MAT3016, Bacillus cereus, Bacillus cereus NRC7, Niallia circulans STB01, Paenibacillus macerans 602-1, Bacillus sp. (in: Bacteria) 602-1, Paenibacillus illinoisensis ZY-08, Paenibacillus sp. CGMCC 5316, Priestia flexa, Priestia flexa MSBC 2, Microbacterium terrae, Microbacterium terrae KNR 9, Alkalihalobacillus alcalophilus 7-12, Bacillus sp. SK 13.002, Paenibacillus sp. JB-13, Paenibacillus sp. JK-12, Bacillus sp. G-825-6, Geobacillus stearothermophilus ET1/NO2, Bacillus sp. ND1, Bacillus sp. Y112, Trichoderma viride, Paenibacillus macerans CCTCC M203062, Paenibacillus barengoltzii, Paenibacillus barengoltzii DF 9 R, Bacillus sp. DSM 2523, Parageobacillus thermoglucosidasius, Parageobacillus thermoglucosidasius CHB1 [DePinto 1968, Nakamura 1976, Bender 1977, Kobayashi 1978, Stavn 1979, Ivony 1983, Kato 1984, Aoki 1987, Maekelae 1988, Pongsawasdi 1988, Fujita 1990, Prema 1990, Ahn 1991, Akimaru 1991, Lee 1991, Tanaka 1991, Bovetto 1992a, Bovetto 1992b, Fujiwara 1992b, Norman 1992, Sabioni 1992, Shibuya 1993, Tomita 1993, Nakamura 1994, Ferrarotti 1996]
- further papers [Park 1998, Tonkova 1998, Gawande 1999, Jeang 1999, Tachibana 1999, Yamamoto 1999, Lee 2002, Doukyu 2003, Thiemann 2004, Rosso 2005, Yoon 2004, Martins 2003, Cao 2005, Leemhuis 2003, Tsuchiyama 1991, Kim 2003, Leemhuis 2004, Qi 2004, Shibuya 2003, Alves-Prado 2006, Wang 2006, Qi 2005, Zain 2007, Szerman 2007, Kamaruddin 2005]
- further papers [Ferrarotti 2006, Tardioli 2006, Kim 2006, Arya 2006, Kaulpiboon 2007, Jeang 2005, Nakagawa 2006, Alves-Prado 2007, Pishtiyski 2008, Amud 2008, Kelly 2008a, Jung 2007, Shim 2007, Kelly 2009, Li 2010a, Leemhuis 2010, Atanasova 2009, Zhao 2008, Svensson 2009, Jaitak 2009, Fiedorowicz 2009, Gaston 2009, Zhekova 2008, Li 2009b, Kaulpiboon 2010a]
- further papers [Zhekova 2009, Kitayska 2011, Costa 2012, Li 2010b, Ibrahim 2012, Kaulpiboon 2010b, Matte 2012, Atanasova 2011, Han 2013b, Wang 2016, Elbaz 2015, Rostinawati 2015, Schoeffer 2013, Ara 2015, Abdel-Naby 2015, Li 2016a, Dura 2016, Li 2013, Huang 2014, Xie 2014, Chen 2015, Song 2014, Lee 2013, Yu 2015, Shwetha 2017]
- further papers [de la Horra 2018, Li 2017a, Rajput 2016, Schoeffer 2017, Ji 2020, Tao 2019, Sonnendecker 2019a, Xia 2017, Gonzalez-Alfonso 2018, Upadhyay 2019, Chen 2017, Lin 2016, Zhang 2017, Nazir 2018, Han 2017, Li 2016c, Sonnendecker 2017, Zhang 2018, Li 2020, Castillo 2018, M. Gholizadeh 2016, Jia 2018]
- 1011; Bacillus sp. (in: Bacteria), Bacillus sp. (in: Bacteria) 1011 [Maekelae 1988, Nakamura 1994, Tonkova 1998, Tachibana 1999, Kanai 2001, Rashid 2002, Kanai 2004]
- 11149; Bacillus autolyticus, Bacillus autolyticus 11149 [Tomita 1993]
- 17-1; Bacillus sp. (in: Bacteria) 17-1 [Nakamura 1994]
- 17-1; 1011; B1018; Bacillus sp. (in: Bacteria) [Nakamura 1994]
- 27 strains, e.g. strains 20RF, 8SB and 24WE, isolated from 17 Bulgarian alkaline and normal habitats, springs and soils; Bacillus sp. (in: Bacteria) [Atanasova 2008]
- AL-6; Bacillus sp. (in: Bacteria), Bacillus sp. (in: Bacteria) AL-6 [Fujita 1990, Tomita 1993, Tonkova 1998]
- ATCC 53.627; Thermoanaerobacter sp. [Qi 2005]
- ATCC 8514; Paenibacillus macerans [DePinto 1968]
- ATCC 8517; Paenibacillus macerans [Yoon 2006]
- ATCC7055; Lysinibacillus sphaericus, Lysinibacillus sphaericus ATCC 7055 [Tonkova 1998]

References:
[DePinto 1968] DePinto, J.A.; Campbell, L.L. Purification and properties of the amylase of Bacillus macerans (1968), Biochemistry, 7, 114-120.
[Nakamura 1976] Nakamura, N.; Horikoshi, K. Purification and properties of neutral-cyclodextrin glycosyl-transferase of an alkalophilic Bacillus sp. (1976), Agric. Biol. Chem., 40, 1785-1791.
[Bender 1977] Bender, H. Cyclodextrin glucanotransferase from Klebsiella pneumoniae. 1. Formation, purification and properties of the enzyme from Klebsiella pneumoniae M 5 al (1977), Arch. Microbiol., 111, 271-282.
[Kobayashi 1978] Kobayashi, S.; Kainuma, K.; Suzuki, S. Purification and some properties of Bacillus macerans cycloamylose (cyclodextrin) glucanotransferase (1978), Carbohydr. Res., 61, 229-238.
[Stavn 1979] Stavn, A.; Granum, P.E. Purification and physiocochemical properties of an extra-cellular cycloamylose (cyclodextrin) glucanotransferase from Bacillus macerans (1979), Carbohydr. Res., 75, 243-250.
[Ivony 1983] Ivony, K.; Szajani, B.; Seres, G. Immobilization of starch-degrading enzymes. I. A comparative study on soluble and immobilized cyclodextrin glycosyltransferase (1983), J. Appl. Biochem., 5, 158-164.
[Kato 1984] Kato, T.; Horikoshi, K. Immobilzed cyclomaltodextrin glucanotransferase of an alkalophilic Bacillus sp. No. 38-2 (1984), Biotechnol. Bioeng., 26, 595-598.
[Aoki 1987] Aoki, H.; Yao, D.; Misawa, M. Production and characterization of a thermostable bacterial cyclodextrin glycosyltransferase (1987), Prog. Biotechnol., 3, 81-93.
[Maekelae 1988] Maekelae, M.; Mattsson, P.; Schinina, M.E.; Korpela, T. Purification and properties of cyclomaltodextrin glucanotransferase from an alkalophilic Bacillus (1988), Biotechnol. Appl. Biochem., 10, 414-427.
[Pongsawasdi 1988] Pongsawasdi, P.; Yagisawa, M. Purification and properties of cyclomaltodextrin glucanotransferase from Bacillus circulans (1988), Agric. Biol. Chem., 52, 1099-1103.
[Fujita 1990] Fujita, Y.; Tsubouchi, H.; Inagi, Y.; Tomita, K.; Ozaki, A.; Nakanishi, K. Purification and properties of cyclodextrin glycosyltransferase from Bacillus sp. AL-6 (1990), J. Ferment. Bioeng., 70, 150-154.
[Prema 1990] Prema, P.; Sreedharan V.P.; Raja, K.C.M.; Ramakrishna, S.V.in Studies on cyclodextrin glycosyltransferase production and characterization (1990), Min. Int. Symp. Cyclodextrins, 5th Ed. (Duchene, D. , ed. ) Sante, Paris Fr., , 46-49.
[Ahn 1991] Ahn, J.H.; Hwang, J.B.; Kim, S.H. Effect of various additives and solvents on thermostability of cyclodextrin glucanotransferase from Bacillus stearothermophilus (1991), Sanop Misaengmul Hakhoechi, 19, 368-371.
[Akimaru 1991] Akimaru, K.; Yagi, T.; Yamamoto, S. Purification and properties of Bacillus coagulans cyclomaltodextrin glucanotransferase (1991), J. Ferment. Bioeng., 71, 322-328.
[Lee 1991] Lee, S.H.; Shin, H.D.; Lee, Y.H. Evaluation of immobilization methods for cyclodextrin glucanotransferase and characterization of its enzymic properties (1991), J. Microbiol. Biotechnol., 1, 54-62.
[Tanaka 1991] Tanaka, M.; Muto, N.; Yamamoto, I. Characterization of Bacillus stearothermophilus cyclodextrin glucanotransferase in ascorbic acid 2-O-alpha-glucoside formation (1991), Biochim. Biophys. Acta, 1078, 127-132.
[Bovetto 1992a] Bovetto, L.J.; Backer, D.P.; Villette, J.R.; Sicard, P.J.; Bouquelet, S.J.L. Cyclomaltodextrin glucanotransferase from Bacillus circulans E 192. I. Purification and characterization of the enzyme (1992), Biotechnol. Appl. Biochem., 15, 48-58.
[Bovetto 1992b] Bovetto, L.J.; Villette, J.R.; Fontaine, I.F.; Sicard, P.J.; Bouquelet, S.J.L. Cyclomaltodextrin glucanotransferase from Bacillus circulans E 192. II. Action Patterns (1992), Biotechnol. Appl. Biochem., 15, 59-68.
[Fujiwara 1992b] Fujiwara, S.; Kakihara, H.; Woo, K.B.; Lejeune, A.; Kanemoto, M.; Sakaguchi, K.; Imanaka, T. Cyclization characteristics of cyclodextrin glucanotransferase are conferred by the NH2-terminal region of the enzyme (1992), Appl. Environ. Microbiol., 58, 4016-4025.
[Norman 1992] Norman, B.E.; Joergensen, S.T. Thermoanaerobacter sp. CGTase. Its properties and application (1992), Denpun Kagaku, 39, 101-108.
[Sabioni 1992] Sabioni, J.G.; Park, Y.K. production and characterization of cyclodextrin glycosyltransferase from Bacillus lentus (1992), Starch Staerke, 44, 225-229.
[Shibuya 1993] Shibuya, T.; Miwa, Y.; Nakano, M.; Yamauchi, T.; Chaen, H.; Sakai, S.; Kurimoto, M. Enzymatic synthesis of a novel trisaccharide, glucosyl lactoside (1993), Biosci. Biotechnol. Biochem., 57, 56-60.
[Tomita 1993] Tomita, K.; Kaneda, M.; Kawamura, K.; Nakanishi, K. Purification and properties of a cyclodextrin glucanotransferase from Bacillus autolyticus 11149 and selective formation of beta-cyclodextrin (1993), J. Ferment. Bioeng., 75, 89-92.
[Nakamura 1994] Nakamura, A.; Haga, K.; Yamane, K. Four aromatic residues in the active center of cyclodextrin glucanotransferase from alkalophilic Bacillus sp. 1011: effects of replacements on substrate binding and cyclization characteristics (1994), Biochemistry, 33, 9929-9936.
[Ferrarotti 1996] Ferrarotti, S.A.; Rosso, A.M.; Marechal, M.A.; Krymkiewicz, N.; Marechal, L.R. Isolation of two strains (S-R type) of Bacillus circulans and purification of a cyclomaltodextrin-glucanotransferase (1996), Cell. Mol. Biol., 42, 653-657.
[Park 1998] Park, D.C.; Kim, T.K.; Lee, Y.H. Characteristics of transglycosylation reaction of cyclodextrin glucanotransferase in the heterogeneous enzyme reaction system using extrusion starch as a glucosyl donor (1998), Enzyme Microb. Technol., 22, 217-222.
[Tonkova 1998] Tonkova, A. Bacterial cyclodextrin glucanotransferase (1998), Enzyme Microb. Technol., 22, 678-686.
[Gawande 1999] Gawande, B.N.; Goel, A.; Patkar, A.Y.; Nene, S.N. Purification and properties of a novel raw starch degrading cyclomaltodextrin glucanotransferase from Bacillus firmus (1999), Appl. Microbiol. Biotechnol., 51, 504-509.
[Jeang 1999] Jeang, C.L.; Wung, C.H.; Chang, B.Y.; Yeh, S.S.; Lour, D.W. Characterization of the Bacillus macerans cyclodextrin glucanotransferase overexpressed in Escherichia coli (1999), Proc. Natl. Sci. Counc. Repub. China B, 23, 62-68.
[Tachibana 1999] Tachibana, Y.; Kuramura, A.; Shirasaka, N.; Suzuki, Y.; Yamamoto, T.; Fujiwara, S.; Takagi, M.; Imanaka, T. Purification and characterization of an extremely thermostable cyclomaltodextrin glucanotransferase from a newly isolated hyperthermophilic archaeon, a Thermococcus sp (1999), Appl. Environ. Microbiol., 65, 1991-1997.
[Yamamoto 1999] Yamamoto, T.; Shiraki, K.; Fujiwara, S.; Takagi, M.; Fukui, K.; Imanaka, T. In vitro heat effect on functional and conformational changes of cyclodextrin glucanotransferase from hyperthermophilic archaea (1999), Biochem. Biophys. Res. Commun., 265, 57-61.
[Kanai 2001] Kanai, R.; Haga, K.; Yamane, K.; Harata, K. Crystal structure of cyclodextrin glucanotransferase from alkalophilic Bacillus sp. 1011 complexed with 1-deoxynojirimycin at 2.0 A resolution (2001), J. Biochem., 129, 593-598.
[Lee 2002] Lee, S.H.; Kim, Y.W.; Lee, S.; Auh, J.H.; Yoo, S.S.; Kim, T.J.; Kim, J.W.; Kim, S.T.; Rho, H.J.; Choi, J.H.; Kim, Y.B.; Park, K.H. Modulation of cyclizing activity and thermostability of cyclodextrin glucanotransferase and its application as an antistaling enzyme (2002), J. Agric. Food Chem., 50, 1411-1415.
[Rashid 2002] Rashid, N.; Cornista, J.; Ezaki, S.; Fukui, T.; Atomi, H.; Imanaka, T. Characterization of an archaeal cyclodextrin glucanotransferase with a novel C-terminal domain (2002), J. Bacteriol., 184, 777-784.
[Doukyu 2003] Doukyu, N.; Kuwahara, H.; Aono, R. Isolation of Paenibacillus illinoisensis that produces cyclodextrin glucanotransferase resistant to organic solvents (2003), Biosci. Biotechnol. Biochem., 67, 334-340.
[Thiemann 2004] Thiemann, V.; Donges, C.; Prowe, S.G.; Sterner, R.; Antranikian, G. Characterisation of a thermoalkali-stable cyclodextrin glycosyltransferase from the anaerobic thermoalkaliphilic bacterium Anaerobranca gottschalkii (2004), Arch. Microbiol., 182, 226-235.
[Rosso 2005] Rosso, A.; Ferrarotti, S.; Miranda, M.V.; Krymkiewicz, N.; Nudel, B.C.; Cascone, O. Rapid affinity purification processes for cyclodextrin glycosyltransferase from Bacillus circulans (2005), Biotechnol. Lett., 27, 1171-1175.
[Yoon 2004] Yoon, S.H.; Bruce Fulton, D.; Robyt, J.F. Enzymatic synthesis of two salicin analogues by reaction of salicyl alcohol with Bacillus macerans cyclomaltodextrin glucanyltransferase and Leuconostoc mesenteroides B-742CB dextransucrase (2004), Carbohydr. Res., 339, 1517-1529.
[Martins 2003] Martins, R.F.; Hatti-Kaul, R. Bacillus agaradhaerens LS-3C cyclodextrin glycosyltransferase: activity and stability features (2003), Enzyme Microb. Technol., 33, 819-827.
[Cao 2005] Cao, X.; Jin, Z.; Wang, X.; Chen, F. A novel cyclodextrin glycosyltransferase from an alkalophilic Bacillus species: purification and characterization (2005), Food Res. Int., 38, 309-314.
[Leemhuis 2003] Leemhuis, H.; Kragh, K.M.; Dijkstra, B.W.; Dijkhuizen, L. Engineering cyclodextrin glycosyltransferase into a starch hydrolase with a high exo-specificity (2003), J. Biotechnol., 103, 203-212.
[Tsuchiyama 1991] Tsuchiyama, Y.; Yamamoto, K.; Asou, T.; Okabe, M.; Yagi, Y.; Okamoto, R. A novel process of cyclodextrin production by use of specific adsorbents. Part I. Screening of specific adsorbents (1991), J. Ferment. Bioeng., 71, 407-412.
[Kim 2003] Kim, W.; Chae, H.; Park, C.; Lee, K. Stability and activity of crosslinking enzyme crystals of cyclodextrin glucanotransferase isolated from Bacillus macerans (2003), J. Mol. Catal. B, 26, 287-292.
[Kanai 2004] Kanai, R.; Haga, K.; Akiba, T.; Yamane, K.; Harata, K. Role of Phe283 in enzymatic reaction of cyclodextrin glycosyltransferase from alkalophilic Bacillus sp.1011: Substrate binding and arrangement of the catalytic site (2004), Protein Sci., 13, 457-465.
[Leemhuis 2004] Leemhuis, H.; Rozeboom, H.J.; Dijkstra, B.W.; Dijkhuizen, L. Improved thermostability of Bacillus circulans cyclodextrin glycosyltransferase by the introduction of a salt bridge (2004), Proteins, 54, 128-134.
[Qi 2004] Qi, Q.; She, X.; Endo, T.; Zimmermann, W. Effect of the reaction temperature on the transglycosylation reactions catalyzed by the cyclodextrin glucanotransferase from Bacillus macerans for the synthesis of large-ring cyclodextrins (2004), Tetrahedron, 60, 799-806.
[Shibuya 2003] Shibuya, T.; Aga, H.; Watanabe, H.; Sonoda, T.; Kubota, M.; Fukuda, S.; Kurimoto, M.; Tsujisaka, Y. Transglycosylation of glycosyl residues to cyclic tetrasaccharide by Bacillus stearothermophilus cyclomaltodextrin glucanotransferase using cyclomaltodextrin as the glycosyl donor (2003), Biosci. Biotechnol. Biochem., 67, 1094-1100.
[Alves-Prado 2006] Alves-Prado, H.F.; Gomes, E.; Da Silva, R. Evaluation of solid and submerged fermentations for the production of cyclodextrin glycosyltransferase by Paenibacillus campinasensis H69-3 and characterization of crude enzyme (2006), Appl. Biochem. Biotechnol., 129-132, 234-246.
[Wang 2006] Wang, Z.; Qi, Q.; Wang, P.G. Engineering of cyclodextrin glucanotransferase on the cell surface of Saccharomyces cerevisiae for improved cyclodextrin production (2006), Appl. Environ. Microbiol., 72, 1873-1877.
[Qi 2005] Qi, Q.; Zimmermann, W. Cyclodextrin glucanotransferase: from gene to applications (2005), Appl. Microbiol. Biotechnol., 66, 475-485.
[Zain 2007] Zain, W.S.; Illias, R.M.; Salleh, M.M.; Hassan, O.; Rahman, R.A.; Hamid, A.A. Production of cyclodextrin glucanotransferase from alkalophilic Bacillus sp. TS1-1: Optimization of carbon and nitrogen concentration in the feed medium using central composite design (2007), Biochem. Eng. J., 33, 26-33.
[Szerman 2007] Szerman, N.; Schroh, I.; Rossi, A.L.; Rosso, A.M.; Krymkiewicz, N.; Ferrarotti, S.A. Cyclodextrin production by cyclodextrin glycosyltransferase from Bacillus circulans DF 9R (2007), Biores. Technol., 98, 2886-2891.
[Kamaruddin 2005] Kamaruddin, K.; Illias, R.M.; Aziz, S.A.; Said, M.; Hassan, O. Effects of buffer properties on cyclodextrin glucanotransferase reactions and cyclodextrin production from raw sago (Cycas revoluta) starch (2005), Biotechnol. Appl. Biochem., 41, 117-125.
[Ferrarotti 2006] Ferrarotti, S.A.; Bolivar, J.M.; Mateo, C.; Wilson, L.; Guisan, J.M.; Fernandez-Lafuente, R. Immobilization and stabilization of a cyclodextrin glycosyltransferase by covalent attachment on highly activated glyoxyl-agarose supports (2006), Biotechnol. Prog., 22, 1140-1145.
[Yoon 2006] Yoon, S.H.; Robyt, J.F. Optimized synthesis of specific sizes of maltodextrin glycosides by the coupling reactions of Bacillus macerans cyclomaltodextrin glucanyltransferase (2006), Carbohydr. Res., 341, 210-217.
[Tardioli 2006] Tardioli, P.W.; Zanin, G.M.; de Moraes, F.F. Characterization of Thermoanaerobacter cyclomaltodextrin glucanotransferase immobilized on glyoxyl-agarose (2006), Enzyme Microb. Technol., 39, 1270-1278.
[Kim 2006] Kim, S.; Kim, J.; Yu, H.; Lee, D.; Kweon, D.; Seo, J. Application of poly-arginine fused minichaperone to renaturation of cyclodextrin glycosyltransferase expressed in recombinant Escherichia coli (2006), Enzyme Microb. Technol., 39, 459-465.
[Arya 2006] Arya, S.K.; Srivastava, S.K. Kinetics of immobilized cyclodextrin gluconotransferase produced by Bacillus macerans ATCC 8244 (2006), Enzyme Microb. Technol., 39, 507-510.
[Kaulpiboon 2007] Kaulpiboon, J.; Pongsawasdi, P.; Zimmermann, W. Molecular imprinting of cyclodextrin glycosyltransferases from Paenibacillus sp. A11 and Bacillus macerans with gamma-cyclodextrin (2007), FEBS J., 274, 1001-1010.
[Jeang 2005] Jeang, C.L.; Lin, D.G.; Hsieh, S.H. Characterization of cyclodextrin glycosyltransferase of the same gene expressed from Bacillus macerans, Bacillus subtilis, and Escherichia coli (2005), J. Agric. Food Chem., 53, 6301-6304.
[Nakagawa 2006] Nakagawa, Y.; Takada, M.; Ogawa, K.; Hatada, Y.; Horikoshi, K. Site-directed mutations in alanine 223 and glycine 255 in the acceptor site of gamma-cyclodextrin glucanotransferase from alkalophilic Bacillus clarkii 7364 affect cyclodextrin production (2006), J. Biochem., 140, 329-336.
[Alves-Prado 2007] Alves-Prado, H.F.; Gomes, E.; da Silva, R. Purification and characterization of a cyclomaltodextrin glucanotransferase from Paenibacillus campinasensis strain H69-3 (2007), Appl. Biochem. Biotechnol., 137-140, 41-55.
[Pishtiyski 2008] Pishtiyski, I.; Popova, V.; Zhekova, B. Characterization of cyclodextrin glucanotransferase produced by Bacillus megaterium (2008), Appl. Biochem. Biotechnol., 144, 263-272.
[Amud 2008] Amud, A.E.; da Silva, G.R.; Tardioli, P.W.; Soares, C.M.; Moraes, F.F.; Zanin, G.M. Methods and supports for immobilization and stabilization of cyclomaltodextrin glucanotransferase from Thermoanaerobacter (2008), Appl. Biochem. Biotechnol., 146, 189-201.
[Atanasova 2008] Atanasova, N.; Petrova, P.; Ivanova, V.; Yankov, D.; Vassileva, A.; Tonkova, A. Isolation of novel alkaliphilic Bacillus strains for cyclodextrin glucanotransferase production (2008), Appl. Biochem. Biotechnol., 149, 155-167.
[Kelly 2008a] Kelly, R.M.; Leemhuis, H.; Rozeboom, H.J.; van Oosterwijk, N.; Dijkstra, B.W.; Dijkhuizen, L. Elimination of competing hydrolysis and coupling side reactions of a cyclodextrin glucanotransferase by directed evolution (2008), Biochem. J., 413, 517-525.
[Jung 2007] Jung, S.; Kim, T.; Lee, K.; Lee, Y. Catalytic properties of beta -cyclodextrin glucanotransferase from alkalophilic Bacillus sp. BL-12 and intermolecular transglycosylation of stevioside (2007), Biotechnol. Bioprocess Eng., 12, 207-212.
[Shim 2007] Shim, J.H.; Seo, N.S.; Roh, S.A.; Kim, J.W.; Cha, H.; Park, K.H. Improved bread-baking process using Saccharomyces cerevisiae displayed with engineered cyclodextrin glucanotransferase (2007), J. Agric. Food Chem., 55, 4735-4740.
[Kelly 2009] Kelly, R.M.; Dijkhuizen, L.; Leemhuis, H. The evolution of cyclodextrin glucanotransferase product specificity (2009), Appl. Microbiol. Biotechnol., 84, 119-133.
[Li 2010a] Li, Z.; Gu, Z.; Wang, M.; Du, G.; Wu, J.; Chen, J. Delayed supplementation of glycine enhances extracellular secretion of the recombinant alpha-cyclodextrin glycosyltransferase in Escherichia coli (2010), Appl. Microbiol. Biotechnol., 85, 553-561.
[Leemhuis 2010] Leemhuis, H.; Kelly, R.M.; Dijkhuizen, L. Engineering of cyclodextrin glucanotransferases and the impact for biotechnological applications (2010), Appl. Microbiol. Biotechnol., 85, 823-835.
[Atanasova 2009] Atanasova, N.; Kitayska, T.; Yankov, D.; Safarikova, M.; Tonkova, A. Cyclodextrin glucanotransferase production by cell biocatalysts of alkaliphilic bacilli (2009), Biochem. Eng. J., 46, 278-285.
[Zhao 2008] Zhao, H.; Naito, H.; Ueda, Y.; Okada, K.; Sadagane, K.; Izumi, M.; Nakajima, S.; Baba, N. Cyclomaltodextrin glucanotransferase-catalyzed transglycosylation from dextrin to alkanol maltosides (2008), Biosci. Biotechnol. Biochem., 72, 3006-3010.
[Svensson 2009] Svensson, D.; Ulvenlund, S.; Adlercreutz, P. Efficient synthesis of a long carbohydrate chain alkyl glycoside catalyzed by cyclodextrin glycosyltransferase (CGTase) (2009), Biotechnol. Bioeng., 104, 854-861.
[Jaitak 2009] Jaitak, V.; Kaul, V.K.; Bandna, V.K.; Kumar, N.; Singh, B.; Savergave, L.S.; Jogdand, V.V.; Nene, S. Simple and efficient enzymatic transglycosylation of stevioside by beta-cyclodextrin glucanotransferase from Bacillus firmus (2009), Biotechnol. Lett., 31, 1415-1420.
[Fiedorowicz 2009] Fiedorowicz, M.; Khachatryan, G.; Konieczna-Molenda, A.; Tomasik, P. Formation of cyclodextrins with cyclodextrin glucosyltransferase stimulated with polarized light (2009), Biotechnol. Prog., 25, 147-150.
[Gaston 2009] Gaston, J.; Szerman, N.; Costa, H.; Krymkiewicz, N.; Ferrarotti, S. Cyclodextrin glycosyltransferase from Bacillus circulans DF 9R: activity and kinetic studies (2009), Enzyme Microb. Technol., 45, 36-41.
[Zhekova 2008] Zhekova, B.; Pishtiyski, I.; Stanchev, V. Investigation on cyclodextrin production with cyclodextrin glucanotransferase from Bacillus megaterium (2008), Food Technol. Biotechnol., 46, 328-334.
[Li 2009b] Li, Z.F.; Li, B.; Liu, Z.G.; Wang, M.; Gu, Z.B.; Du, G.C.; Wu, J.; Chen, J. Calcium leads to further increase in glycine-enhanced extracellular secretion of recombinant alpha-cyclodextrin glycosyltransferase in Escherichia coli (2009), J. Agric. Food Chem., 57, 6231-6237.
[Kaulpiboon 2010a] Kaulpiboon, J.; Pongsawasdi, P.; Zimmermann, W. Altered product specificity of a cyclodextrin glycosyltransferase by molecular imprinting with cyclomaltododecaose (2010), J. Mol. Recognit., 23, 480-485.
[Zhekova 2009] Zhekova, B.; Dobrev, G.; Stanchev, V.; Pishtiyski, I. Approaches for yield increase of ?-cyclodextrin formed by cyclodextrin glucanotransferase from Bacillus megaterium (2009), World J. Microbiol. Biotechnol., 25, 1043-1049.
[Kitayska 2011] Kitayska, T.; Petrova, P.; Ivanova, V.; Tonkova, A.I. Purification and properties of a new thermostable cyclodextrin glucanotransferase from Bacillus pseudalcaliphilus 8SB (2011), Appl. Biochem. Biotechnol., 165, 1285-1295.
[Costa 2012] Costa, H.; Distefano, A.J.; Marino-Buslje, C.; Hidalgo, A.; Berenguer, J.; Biscoglio de Jimenez Bonino, M.; Ferrarotti, S.A. The residue 179 is involved in product specificity of the Bacillus circulans DF 9R cyclodextrin glycosyltransferase (2012), Appl. Microbiol. Biotechnol., 94, 123-130.
[Li 2010b] Li, Z.; Li, B.; Gu, Z.; Du, G.; Wu, J.; Chen, J. Extracellular expression and biochemical characterization of alpha-cyclodextrin glycosyltransferase from Paenibacillus macerans (2010), Carbohydr. Res., 345, 886-892.
[Ibrahim 2012] Ibrahim, A.S.; Al-Salamah, A.A.; El-Tayeb, M.A.; El-Badawi, Y.B.; Antranikian, G. A novel cyclodextrin glycosyltransferase from alkaliphilic Amphibacillus sp. NPST-10: purification and properties (2012), Int. J. Mol. Sci., 13, 10505-10522.
[Kaulpiboon 2010b] Kaulpiboon, J.; Prasong, W.; Rimphanitchayakit, V.; Murakami, S.; Aoki, K.; Pongsawasdi, P. Expression and characterization of a fusion protein-containing cyclodextrin glycosyltransferase from Paenibacillus sp. A11 (2010), J. Basic Microbiol., 50, 427-435.
[Matte 2012] Matte, C.; Nunes, M.; Benvenutti, E.; Schöffer, J.; Ayub, M.; Hertz, P. Characterization of cyclodextrin glycosyltransferase immobilized on silica microspheres via aminopropyltrimethoxysilane as a "spacer arm" (2012), J. Mol. Catal. B, 78, 51-56.
[Atanasova 2011] Atanasova, N.; Kitayska, T.; Bojadjieva, I.; Yankov, D.; Tonkova, A. A novel cyclodextrin glucanotransferase from alkaliphilic Bacillus pseudalcaliphilus 20RF: purification and properties (2011), Process Biochem., 46, 116-122.
[Han 2013b] Han, R.; Liu, L.; Shin, H.; Chen, R.; Li, J.; Du, G.; Chen, J. Systems engineering of tyrosine 195, tyrosine 260, and glutamine 265 in cyclodextrin glycosyltransferase from Paenibacillus macerans to enhance maltodextrin specificity for 2-O-D-glucopyranosyl-L-ascorbic acid synthesis (2013), Appl. Environ. Microbiol., 79, 672-677.
[Wang 2016] Wang, L.; Duan, X.; Wu, J. Enhancing the alpha-cyclodextrin specificity of cyclodextrin glycosyltransferase from Paenibacillus macerans by mutagenesis masking the subsite -7 (2016), Appl. Environ. Microbiol., 82, 2247-2255.
[Elbaz 2015] Elbaz, A.F.; Sobhi, A.; ElMekawy, A. Purification and characterization of cyclodextrin beta-glucanotransferase from novel alkalophilic bacilli (2015), Bioprocess Biosyst. Eng., 38, 767-776.
[Rostinawati 2015] Rostinawati, T.; Riani, C.; Elfahmi, E.; Sumirtapura, Y.; Retnoningrum, D. Y93F substitution of cyclodextrin glucanotransferase from Bacillus sp. A2-5a and its enzyme characterization (2015), Biotechnology, 14, 181-187.
[Schoeffer 2013] Schoeffer, J.d.a..N.; Klein, M.P.; Rodrigues, R.C.; Hertz, P.F. Continuous production of beta-cyclodextrin from starch by highly stable cyclodextrin glycosyltransferase immobilized on chitosan (2013), Carbohydr. Polym., 98, 1311-1316.
[Ara 2015] Ara, K.Z.; Lundemo, P.; Fridjonsson, O.H.; Hreggvidsson, G.O.; Adlercreutz, P.; Karlsson, E.N. A CGTase with high coupling activity using gamma-cyclodextrin isolated from a novel strain clustering under the genus Carboxydocella (2015), Glycobiology, 25, 514-523.
[Abdel-Naby 2015] Abdel-Naby, M.A.; Fouad, A.A.; El-Refai, H.A. Catalytic and thermodynamic properties of glycosylated Bacillus cereus cyclodextrin glycosyltransferase (2015), Int. J. Biol. Macromol., 76, 132-137.
[Li 2016a] Li, Z.; Huang, M.; Gu, Z.; Holler, T.P.; Cheng, L.; Hong, Y.; Li, C. Asp577 mutations enhance the catalytic efficiency of cyclodextrin glycosyltransferase from Bacillus circulans (2016), Int. J. Biol. Macromol., 83, 111-116.
[Dura 2016] Dura, A.; Rosell, C.M. Physico-chemical properties of corn starch modified with cyclodextrin glycosyltransferase (2016), Int. J. Biol. Macromol., 87, 466-472.
[Li 2013] Li, C.; Ban, X.; Gu, Z.; Li, Z. Calcium ion contribution to thermostability of cyclodextrin glycosyltransferase is closely related to calcium-binding site CaIII (2013), J. Agric. Food Chem., 61, 8836-8841.
[Huang 2014] Huang, M.; Li, C.; Gu, Z.; Cheng, L.; Hong, Y.; Li, Z. Mutations in cyclodextrin glycosyltransferase from Bacillus circulans enhance beta-cyclization activity and beta-cyclodextrin production (2014), J. Agric. Food Chem., 62, 11209-11214.
[Xie 2014] Xie, T.; Hou, Y.; Li, D.; Yue, Y.; Qian, S.; Chao, Y. Structural basis of a mutant Y195I alpha-cyclodextrin glycosyltransferase with switched product specificity from alpha-cyclodextrin to beta-/gamma-cyclodextrin (2014), J. Biotechnol., 182-183, 92-96.
[Chen 2015] Chen, F.; Xie, T.; Yue, Y.; Qian, S.; Chao, Y.; Pei, J. Molecular dynamic analysis of mutant Y195I alpha-cyclodextrin glycosyltransferase with switched product specificity from alpha-cyclodextrin to beta-cyclodextrin (2015), J. Mol. Model., 21, 208.
[Song 2014] Song, B.; Yue, Y.; Xie, T.; Qian, S.; Chao, Y. Mutation of tyrosine167histidine at remote substrate binding subsite -6 in alpha-cyclodextrin glycosyltransferase enhancing alpha-cyclodextrin specificity by directed evolution (2014), Mol. Biotechnol., 56, 232-239.
[Lee 2013] Lee, Y.; Zhou, Y.; Park, D.; Chang, J.; Choi, Y. beta-Cyclodextrin production by the cyclodextrin glucanotransferase from Paenibacillus illinoisensis ZY-08: Cloning, purification, and properties (2013), World J. Microbiol. Biotechnol., 29, 865-873.
[Yu 2015] Yu, X.; Yang, J.; Li, B.; Yuan, H. High efficiency transformation of stevioside into a single mono-glycosylated product using a cyclodextrin glucanotransferase from Paenibacillus sp. CGMCC 5316 (2015), World J. Microbiol. Biotechnol., 31, 1983-1991.
[Shwetha 2017] Shwetha, V.; More, S.; Uday, M. Screening, optimization and production of a novel beta-cyclodextrinase by Bacillus flexus MSBC 2 (2017), Curr. Trends Biotechnol. Pharm., 11, 136-143 .
[de la Horra 2018] de la Horra, A.; Steffolani, E.; Barrera, G.; Ribotta, P.; Leon, A. The role of cyclodextrinase and glucose oxidase in obtaining gluten-free laminated baked products (2018), Eur. Food Res. Technol., 244, 1341-1351 .
[Li 2017a] Li, Y.; Liu, J.; Wang, Y.; Liu, B.; Xie, X.; Jia, R.; Li, C.; Li, Z. A two-stage temperature control strategy enhances extracellular secretion of recombinant alpha-cyclodextrin glucosyltransferase in Escherichia coli (2017), AMB Express, 7, 165 .
[Rajput 2016] Rajput, K.N.; Patel, K.C.; Trivedi, U.B. beta-Cyclodextrin production by cyclodextrin glucanotransferase from an alkaliphile Microbacterium terrae KNR 9 using different starch substrates (2016), Biotechnol. Res. Int., 2016, 2034359 .
[Schoeffer 2017] Schoeffer, J.D.N.; Matte, C.R.; Charqueiro, D.S.; de Menezes, E.W.; Costa, T.M.H.; Benvenutti, E.V.; Rodrigues, R.C.; Hertz, P.F. Effects of immobilization, pH and reaction time in the modulation of alpha-, beta- or gamma-cyclodextrins production by cyclodextrin glycosyltransferase Batch and continuous process (2017), Carbohydr. Polym., 169, 41-49 .
[Ji 2020] Ji, H.; Bai, Y.; Li, X.; Zheng, D.; Shen, Y.; Jin, Z. Structural and property characterization of corn starch modified by cyclodextrin glycosyltransferase and specific cyclodextrinase (2020), Carbohydr. Polym., 237, 116137 .
[Tao 2019] Tao, X.; Su, L.; Wu, J. Current studies on the enzymatic preparation 2-O-alpha-D-glucopyranosyl-L-ascorbic acid with cyclodextrin glycosyltransferase (2019), Crit. Rev. Biotechnol., 39, 249-257 .
[Sonnendecker 2019a] Sonnendecker, C.; Zimmermann, W. Domain shuffling of cyclodextrin glucanotransferases for tailored product specificity and thermal stability (2019), FEBS Open Bio, 9, 384-395 .
[Xia 2017] Xia, L.; Bai, Y.; Mu, W.; Wang, J.; Xu, X.; Jin, Z. Efficient synthesis of glucosyl-beta-cyclodextrin from maltodextrins by combined action of cyclodextrin glucosyltransferase and amyloglucosidase (2017), J. Agric. Food Chem., 65, 6023-6029 .
[Gonzalez-Alfonso 2018] Gonzalez-Alfonso, J.L.; Leemans, L.; Poveda, A.; Jimenez-Barbero, J.; Ballesteros, A.O.; Plou, F.J. Efficient alpha-glucosylation of epigallocatechin gallate catalyzed by cyclodextrin glucanotransferase from Thermoanaerobacter species (2018), J. Agric. Food Chem., 66, 7402-7408 .
[Upadhyay 2019] Upadhyay, D.; Sharma, S.; Shrivastava, D.; Kulshreshtha, N.M. Production and characterization of beta-cyclodextrin glucanotransferase from Bacillus sp. ND1 (2019), J. Basic Microbiol., 59, 192-205 .
[Chen 2017] Chen, X.; Huang, L.; Sun, J.; Liu, J.; Wang, W.; Sun, M.; Hao, J. Production and characterization of a new alpha-cyclodextrin glycosyltransferase from a marine strain of Bacillus sp. Y112 (2017), J. Biobased Mat. Bioenergy, 11, 236-241 .
[Lin 2016] Lin, Y.; Show, P.; Yap, Y.; Ariff, A.; Mohammad Annuar, M.; Lai, O.; Tang, T.; Juan, J.; Ling, T. Production of gamma-cyclodextrin by Bacillus cereus cyclodextrin glycosyltransferase using extractive bioconversion in polymer-salt aqueous two-phase system (2016), J. Biosci. Bioeng., 121, 692-696 .
[Zhang 2017] Zhang, J.; Zhang, Y.; Li, M. High-level secretion and characterization of cyclodextrin glycosyltransferase in recombinant Komagataella phaffii (2017), J. Biotechnol., 259, 126-134 .
[Nazir 2018] Nazir, S.; Sulistyo, J.; Hashmi, M.; Ho, A.; Khan, M. Enzymatic synthesis of polyphenol glycosides catalyzed by transglycosylation reaction of cyclodextrin glucanotransferase derived from Trichoderma viride (2018), J. Food Sci. Technol., 55, 3026-3034 .
[Han 2017] Han, R.; Ge, B.; Jiang, M.; Xu, G.; Dong, J.; Ni, Y. High production of genistein diglucoside derivative using cyclodextrin glycosyltransferase from Paenibacillus macerans (2017), J. Ind. Microbiol. Biotechnol., 44, 1343-1354 .
[Li 2016c] Li, C.; Xu, Q.; Gu, Z.; Chen, S.; Wu, J.; Hong, Y.; Cheng, L.; Li, Z. Cyclodextrin glycosyltransferase variants experience different modes of product inhibition (2016), J. Mol. Catal. B, 133, 203-210 .
[Sonnendecker 2017] Sonnendecker, C.; Wei, R.; Kurze, E.; Wang, J.; Oeser, T.; Zimmermann, W. Efficient extracellular recombinant production and purification of a Bacillus cyclodextrin glucanotransferase in Escherichia coli (2017), Microb. Cell Fact., 16, 87 .
[Zhang 2018] Zhang, J.; Li, M.; Zhang, Y. Enhancing the thermostability of recombinant cyclodextrin glucanotransferase via optimized stabilizer (2018), Process Biochem., 67, 64-70 .
[Li 2020] Li, X.; Sun, J.; Wang, W.; Guo, J.; Song, K.; Hao, J. Site-saturation mutagenesis of proline 176 in cyclodextrin glucosyltransferase from Bacillus sp. Y112 effects product specificity and enzymatic properties (2020), Process Biochem., 94, 180-189 .
[Castillo 2018] Castillo, J.; Caminata Landriel, S.; Sanchez Costa, M.; Taboga, O.A.; Berenguer, J.; Hidalgo, A.; Ferrarotti, S.A.; Costa, H. A single mutation in cyclodextrin glycosyltransferase from Paenibacillus barengoltzii changes cyclodextrin and maltooligosaccharides production (2018), Protein Eng. Des. Sel., 31, 399-407 .
[M. Gholizadeh 2016] M. Gholizadeh, H.; Khesali Aghtaei, H.; Sanjari, S.; Vahabzadeh, F. Bacillus sp. DSM 2523 entrapped within chitosan beads used as the whole cell biocatalyst for the production of cyclodextrin glucanotransferase in a fluidized bed bioreactor (2016), Starch Staerke, 68, 989-998 .
[Jia 2018] Jia, X.; Ye, X.; Chen, J.; Lin, X.; Vasseur, L.; You, M. Purification and biochemical characterization of a cyclodextrin glycosyltransferase from Geobacillus thermoglucosidans CHB1 (2018), Starch Staerke, 70, 1700016 .